Pentose phosphate pathway in Xylella fastidiosa (strain M12)

Class: Carbohydrate degradation

Sub-pathway: D-ribose 5-phosphate from D-ribulose 5-phosphate (non-oxidative stage)
Step 1 of 1: Ribose-5-phosphate isomerase A, gene rpiA (Xfasm12_0960), UniProt B0U767, EC 5.3.1.6
  aldehydo-D-ribose 5-phosphate = D-ribulose 5-phosphate [RHEA:14657]
  Function: Catalyzes the reversible conversion of ribose-5-phosphate to ribulose 5-phosphate.
  Evidence for the pathway: by sequence model
